model_submitted (GINsim logical model, repository sybila/biodivine-boolean-models)


Species
- p16INK4a: levels 0-2. Cyclin-dependent kinase inhibitor 2A (Transcript variant of CDKN2A locus)
- p38MAPK: levels 0-3. Mitogen activated protein kinase 14
- proliferation: levels 0-1. MOLECULAR MECHANISMS OF MAMMALIAN DNA REPAIR AND THE DNA DAMAGE CHECKPOINTS. Aziz Sancar, Laura A. Lindsey-Boltz, Keziban Unsal-Kaçmaz, and Stuart Linn, Annu. Rev. Biochem. 2004. 73:39–85  doi:10.1146/annurev.biochem.73.011303.073723
- SSB: levels 0-2; fixed. DNA single-strand break. States: 0: no SSB  1: repairable SSB 2: irrepairable SSB  MOLECULAR MECHANISMS OF MAMMALIAN DNA REPAIR AND THE DNA DAMAGE CHECKPOINTS. Aziz Sancar, Laura A. Lindsey-Boltz, Keziban Unsal-Kaçmaz, and Stuart Linn, Annu. Rev. Biochem. 2004. 73:39–85 doi:10.1146/annurev.biochem.73.011303.073723
- CDK2CycE: levels 0-1. protein complex: cyclin-dependent kinase 2 and Cyclin E
- CHEK2: levels 0-1. checkpoint kinase 2
- ATM: levels 0-2. ATM ataxia telangiectasia mutated
- ATR: levels 0-2. Ataxia telangiectasia and Rad3 related
- E2F: levels 0-1. E2F transcription factor 1
- apoptosis: levels 0-1. Kracikova M, Akiri G, George A, Sachidanandam R, Aaronson SA: A threshold mechanism mediates p53 cell fate decision between growth arrest and apoptosis. Cell Death Differ. 2013, 20:576–588.  doi: 10.1038/cdd.2012
- CDK46CycD: levels 0-1. protein complex: cyclin-dependent kinase 4, 6 and Cyclin D
- cycle_arrest: levels 0-1. MOLECULAR MECHANISMS OF MAMMALIAN DNA REPAIR AND THE DNA DAMAGE CHECKPOINTS. Aziz Sancar, Laura A. Lindsey-Boltz, Keziban Unsal-Kaçmaz, and Stuart Linn, Annu. Rev. Biochem. 2004. 73:39–85   doi:10.1146/annurev.biochem.73.011303.073723
- Cdc25A: levels 0-2. cell division cycle 25A
- DSB: levels 0-2; fixed. DNA double-strand break.  States: 0: no DSB 1: repairable DSB 2: irrepairable DSB  MOLECULAR MECHANISMS OF MAMMALIAN DNA REPAIR AND THE DNA DAMAGE CHECKPOINTS. Aziz Sancar, Laura A. Lindsey-Boltz, Keziban Unsal-Kaçmaz, and Stuart Linn, Annu. Rev. Biochem. 2004. 73:39–85 doi:10.1146/annurev.biochem.73.011303.073723
- senescence: levels 0-1. Kuilman T, Michaloglou C, Mooi WJ, Peeper DS: The essence of senescence. Genes Dev. 2010, 24:2463–2479. doi:10.1101/gad.1971610  Campisi J: Aging, cellular senescence, and cancer. Annu. Rev. Physiol. 2013, 75:685–705. doi:10.1146/annurev-physiol-030212-183653  Lanigan F, Geraghty JG, Bracken AP: Transcriptional regulation of cellular senescence. Oncogene 2011, 30:2901–2911. doi:10.1038/onc.2011.34
- p53: levels 0-2. Tumor supressor protein p53
- CHEK1: levels 0-1. Checkpoint kinase 1
- p14ARF: levels 0-1. Alternate reading frame (Transcrip variant of CDKN2A locus)
- p21: levels 0-1. cyclin-dependent kinase inhibitor 1A
- Mdm2: levels 0-1. E3 ubiquitin protein ligase homolog
- RB1: levels 0-1. retinoblastoma 1

Logical rules
- p16INK4a: level 2 if p38MAPK:3; level 1 if p38MAPK:1; otherwise 0
   inputs: p38MAPK (activates), p38MAPK (activates)
- p38MAPK: level 3 if ATM:2 and ATR:2; level 2 if not ATR:2 and ATM:2; level 1 if (ATM:1 or ATR:1 or ATR:2) and not ATM:2; otherwise 0
   inputs: ATM (activates), ATM (activates), ATR (activates), ATR (activates)
- proliferation: level 1 if CDK2CycE; otherwise 0
   inputs: CDK2CycE (activates)
- CDK2CycE: level 1 if not p21 and E2F and Cdc25A; otherwise 0
   inputs: E2F (activates), Cdc25A (activates), p21 (inhibits)
- CHEK2: level 1 if ATM:2; otherwise 0
   inputs: ATM (activates)
- ATM: level 2 if DSB:2; level 1 if DSB:1; otherwise 0
   inputs: DSB (activates), DSB (activates)
- ATR: level 2 if SSB:2; level 1 if SSB:1; otherwise 0
   inputs: SSB (activates), SSB (activates)
- E2F: level 1 if not RB1; otherwise 0
   inputs: RB1 (inhibits)
- apoptosis: level 1 if p53:2; otherwise 0
   inputs: p53 (activates)
- CDK46CycD: level 1 if not p16INK4a and not p21 and Cdc25A; otherwise 0
   inputs: p16INK4a (inhibits), Cdc25A (activates), p21 (inhibits)
- cycle_arrest: level 1 if not CDK2CycE; otherwise 0
   inputs: CDK2CycE (inhibits)
- Cdc25A: level 2 if not p38MAPK and not CHEK2 and not CHEK1; level 1 if (p38MAPK or CHEK1 or CHEK2) and not (p38MAPK and CHEK1 and CHEK2); otherwise 0
   inputs: p38MAPK (inhibits), CHEK2 (inhibits), CHEK1 (inhibits)
- senescence: level 1 if (p16INK4a:1 and p21 and not p53:2 and not Cdc25A) or (p16INK4a:2 and p21 and not p53:2 and not Cdc25A:2); otherwise 0
   inputs: p16INK4a (activates), p16INK4a (activates), Cdc25A (inhibits), Cdc25A (inhibits), p53 (inhibits), p21 (activates)
- p53: level 2 if not Mdm2 and (p38MAPK or ATR or ATM or CHEK1 or CHEK2); level 1 if Mdm2 and (p38MAPK or ATR or ATM or CHEK1 or CHEK2); otherwise 0
   inputs: p38MAPK (activates), CHEK2 (activates), ATM (activates), ATR (activates), CHEK1 (activates), Mdm2 (inhibits)
- CHEK1: level 1 if ATR:2 or ATM:2; otherwise 0
   inputs: ATM (activates), ATR (activates)
- p14ARF: level 1 if p38MAPK or E2F; otherwise 0
   inputs: p38MAPK (activates), E2F (activates)
- p21: level 1 if p53:1; otherwise 0
   inputs: p53 (activates)
- Mdm2: level 1 if p53:1 and not p14ARF; otherwise 0
   inputs: p53 (activates), p14ARF (inhibits)
- RB1: level 1 if not CDK46CycD and not CDK2CycE; otherwise 0
   inputs: CDK2CycE (inhibits), CDK46CycD (inhibits)